enviPath rule 3-Formylpyruvate derivative > Pyruvate + Carboxylate: [#8-:6]-[#6:5](=[O:7])-[#6:1](=[O:8])-[#6:2]([H])([H])-[#6:3]=[O:9]>>[#6:2]([H])([H])([H])-[#6:1](=[O:8])-[#6:5](-[#8-:6])=[O:7].[#8-]-[#6:3]=[O:9]

[#8-:6]-[#6:5](=[O:7])-[#6:1](=[O:8])-[#6:2]([H])([H])-[#6:3]=[O:9]
[#6:2]([H])([H])([H])-[#6:1](=[O:8])-[#6:5](-[#8-:6])=[O:7].[#8-]-[#6:3]=[O:9]